A compound

[Properties]
* Formula: C9H8Cl2O3
* Exact mass: 233.9850
* Mol weight: 235.06

[Reactions]
* this compound + 2-Oxoglutarate + Oxygen <=> 2,4-Dichlorophenol + Pyruvate + Succinate + CO2 (R10487, EC 1.14.11.43)

Name of this compound: (S)-(2,4-Dichlorophenoxy)propanoate
KEGG compound C20687
Also called: (S)-Dichlorprop

[Cross-references]
* PubChem: 172232407
